L-threonine biosynthesis in Klebsiella pneumoniae subsp. pneumoniae (strain ATCC 700721 / MGH 78578)

Class: Amino-acid biosynthesis

Sub-pathway: L-threonine from L-aspartate
Step 4 of 5: Homoserine kinase, gene thrB (KPN78578_00030), UniProt A6T4E3, EC 2.7.1.39
  L-homoserine + ATP = O-phospho-L-homoserine + ADP + H(+) [RHEA:13985]
  Location: Cytoplasm
  Function: Catalyzes the ATP-dependent phosphorylation of L-homoserine to L-homoserine phosphate.
  Evidence for the pathway: by sequence model
